MNXR202492: reaction in the MetaNetX namespace

Reaction: 2 H(+) + 2-furoate + NADPH = furfural + NADP(+) + H2O
Mass and charge balanced.
Compounds:
- H(+) (MNXM1; mnx:PROTON), H, charge 1, SMILES [H+]
- 2-furoate (MNXM4290; chebi:16739), C5H3O3, charge -1, SMILES O=C([O-])C1=CC=CO1
- NADPH (MNXM738702; chebi:57783), C21H26N7O17P3, charge -4, SMILES NC(=O)C1=CN([C@@H]2O[C@H](COP(=O)([O-])OP(=O)([O-])OC[C@H]3O[C@@H](N4C=NC5=C4N=CN=C5N)[C@H](OP(=O)([O-])[O-])[C@@H]3O)[C@@H](O)[C@H]2O)C=CC1
- furfural (MNXM54039; chebi:34768), C5H4O2, charge 0, SMILES O=CC1=CC=CO1
- NADP(+) (MNXM5; chebi:58349), C21H25N7O17P3, charge -3, SMILES NC(=O)C1=CC=C[N+]([C@@H]2O[C@H](COP(=O)([O-])OP(=O)([O-])OC[C@H]3O[C@@H](N4C=NC5=C4N=CN=C5N)[C@H](OP(=O)([O-])[O-])[C@@H]3O)[C@@H](O)[C@H]2O)=C1
- H2O (WATER; mnx:WATER), H2O, charge 0, SMILES [H]O[H]

The same reaction in each source database:
- Rhea 76671: furfural + NADP(+) + H2O = 2-furoate + NADPH + 2 H(+)
